# Diphenhydramine hydrochloride (JP19/USP)
KEGG drug D00669
Also called: Benadryl (TN)

Properties:
* Formula: C17H21NO. HCl
* Exact mass: 291.1390
* Mol weight: 291.81

Efficacy:
* Antiallergic, H1 receptor antagonist

Diseases:
* Parkinsonism
* Nighttime sleep-aid

Targets:
* HRH1

Pathways of the targets:
* Calcium signaling pathway (hsa04020)
* Neuroactive ligand-receptor interaction (hsa04080)

Class:
* Anti-allergic agent
* DG01557  Histamine receptor antagonist
* DG01482  Histamine receptor H1 antagonist

Products:
* DIPHENHYDRAMINE (Avenacy), DIPHENHYDRAMINE (Fresenius Kabi USA), DIPHENHYDRAMINE (Fresenius Kabi USA), DIPHENHYDRAMINE (Fresenius Kabi USA), DIPHENHYDRAMINE (Micro Labs Limited), DIPHENHYDRAMINE HCL (Redmont Pharmaceuticals), DIPHENHYDRAMINE HYDROCHLORIDE (A-S Medication Solutions), DIPHENHYDRAMINE HYDROCHLORIDE (A-S Medication Solutions), DIPHENHYDRAMINE HYDROCHLORIDE (Armas Pharmaceuticals), DIPHENHYDRAMINE HYDROCHLORIDE (Camber Pharmaceuticals), DIPHENHYDRAMINE HYDROCHLORIDE (Cardinal Health 107), DIPHENHYDRAMINE HYDROCHLORIDE (Cardinal Health 107), DIPHENHYDRAMINE HYDROCHLORIDE (Fresenius Kabi USA), DIPHENHYDRAMINE HYDROCHLORIDE (Gland Pharma Limited), DIPHENHYDRAMINE HYDROCHLORIDE (HF Acquisition Co LLC), DIPHENHYDRAMINE HYDROCHLORIDE (HF Acquisition Co LLC), DIPHENHYDRAMINE HYDROCHLORIDE (HF Acquisition Co. LLC), DIPHENHYDRAMINE HYDROCHLORIDE (Henry Schein), DIPHENHYDRAMINE HYDROCHLORIDE (Heritage Pharmaceuticals Inc. d/b/a Avet Pharmaceuticals), DIPHENHYDRAMINE HYDROCHLORIDE (Heritage Pharmaceuticals Inc. d/b/a Avet Pharmaceuticals), DIPHENHYDRAMINE HYDROCHLORIDE (Hikma Pharmaceuticals USA), DIPHENHYDRAMINE HYDROCHLORIDE (Hikma Pharmaceuticals USA), DIPHENHYDRAMINE HYDROCHLORIDE (Medical Purchasing Solutions), DIPHENHYDRAMINE HYDROCHLORIDE (Medical Purchasing Solutions), DIPHENHYDRAMINE HYDROCHLORIDE (Medical Purchasing Solutions), DIPHENHYDRAMINE HYDROCHLORIDE (Medical Purchasing Solutions), DIPHENHYDRAMINE HYDROCHLORIDE (Micro Labs Limited), DIPHENHYDRAMINE HYDROCHLORIDE (PAI Holdings), DIPHENHYDRAMINE HYDROCHLORIDE (ProPharma Distribution), DIPHENHYDRAMINE HYDROCHLORIDE (REMEDYREPACK), DIPHENHYDRAMINE HYDROCHLORIDE (REMEDYREPACK), DIPHENHYDRAMINE HYDROCHLORIDE (REMEDYREPACK), DIPHENHYDRAMINE HYDROCHLORIDE (Sagent Pharmaceuticals), DIPHENHYDRAMINE HYDROCHLORIDE (Sportpharm LLC)

Classification:
* Anatomical Therapeutic Chemical (ATC) classification > D DERMATOLOGICALS > D04 ANTIPRURITICS, INCL. ANTIHISTAMINES, ANESTHETICS, ETC. > D04A ANTIPRURITICS, INCL. ANTIHISTAMINES, ANESTHETICS, ETC. > D04AA Antihistamines for topical use > D04AA32 Diphenhydramine
* Anatomical Therapeutic Chemical (ATC) classification > R RESPIRATORY SYSTEM > R06 ANTIHISTAMINES FOR SYSTEMIC USE > R06A ANTIHISTAMINES FOR SYSTEMIC USE > R06AA Aminoalkyl ethers > R06AA02 Diphenhydramine
* USP drug classification > Antiemetics > Antiemetics, Other > Diphenhydramine
* USP drug classification > Antiparkinson Agents > Anticholinergics > Diphenhydramine
* USP drug classification > Respiratory Tract/Pulmonary Agents > Antihistamines > Histamine (H1) Receptor Antagonists, Sedating > Diphenhydramine
* Therapeutic category of drugs in Japan > 4  Agents affecting cellular function > 44  Allergic agents > 441  Antihistamines > 4411  Diphenhydramines
* Classification of Japanese OTC drugs > Agents for nervous and sensory systems > 01 Cold remedy (oral use)
* Classification of Japanese OTC drugs > Agents for nervous and sensory systems > 04 Sedative hypnotic agents
* Classification of Japanese OTC drugs > Agents for nervous and sensory systems > 06 Antivertigo drugs (incl. motion/morning sickness remedies)
* Classification of Japanese OTC drugs > Allergic agents > 52 Antihistamine based drugs
* Classification of Japanese OTC drugs > Agents for integumentary system > 57 Analgesic, antipruritic, astringent, and anti-inflammatory remedies (incl. gel patches)
* Classification of Japanese OTC drugs > Agents for ophthalmologic use > 64 Allergy eye drops
* Risk category of Japanese OTC drugs > Designated second-class OTC drugs > Inorganic and organic chemicals > Diphenhydramine
* Risk category of Japanese OTC drugs > Second-class OTC drugs > Inorganic and organic chemicals > Diphenhydramine
* Risk category of Japanese OTC drugs > Third-class OTC drugs > Inorganic and organic chemicals > Diphenhydramine
* Drug groups > Anti-allergic agent > DG01557  Histamine receptor antagonist > DG01482  Histamine receptor H1 antagonist > DG00390  Diphenhydramine
* Target-based classification of drugs > G Protein-coupled receptors > Rhodopsin family > Histamine > HRH1
* Drugs listed in the Japanese Pharmacopoeia > Chemicals
* Rx-to-OTC switch list in the USA [br08315.html]

Comment:
* Diphenhydramine derivative
* Same as: C07784
* Therapeutic category: 4411
* ATC code: D04AA32 R06AA02
* Chemical structure group: DG00390
* Product (DG00390): D00300<JP> D00669<JP/US> D00520<JP/US>
* Product (mixture): D04259<JP> D04806<JP> D08769<JP>

Cross-references:
* CAS: 147-24-0
* PubChem: 7847735
* ChEBI: 4637
* LigandBox: D00669
* J-GLOBAL: J237.227D
